Organism: Escherichia coli K-12 MG1655
Source: RegulonDB 14.5
Location: 1977266-1978197, reverse strand
Promoter sequences: the transcription start is the capital letter

Genes in order:
1. flhD (b1892): DNA-binding transcriptional dual regulator FlhD
2. flhC (b1891): DNA-binding transcriptional dual regulator FlhC

Transcription units:
- flhD, flhC, from promoter flhDp2 (sigma54), start -380 from flhD, sequence aacctgaatctgaggcagcacctggcacggctgggacggaagtcgctgtcgttctcaaaaTcggtggagctgcatgacaaa; repressed by MatA; ends at a mapped terminator. Unrated evidence, PMID 7642497, 8071234, 31540875, 31271063, 20185506.
- flhD, flhC, from promoter flhDp (sigma70), start -198 from flhD, sequence tattgaaaatcgcagcccccctccgttgtatgtgcgtgtagtgacgagtacagttgcgtcGatttaggaaaaatcttagat; activated by PhosphorylatedQseB, CRP-cyclic-AMP, H-NS, McaS; repressed by MatA, FliZ, YjjQ, AcrR, IHF, [2Fe-2S] cluster, RcsAB, HdfR, LrhA, OmpR-P, OxyS, ArcZ, OmrA, OmrB; ends at a mapped terminator. Strong evidence, PMID 22422754, 7642497, 8071234, 23456724, 31271063, 28100305, 23914787, 26078445, 22083893, 28533218, 30420601, 31540875, 20185506.

Operon: flhDC
